MNXR155731: Palmitoyl ACP delta-9 desaturase

Reaction: NADP(+) + Cis-hexadec-9-enoyl-[acyl-carrier protein] (n-C16:1) + 2 H2O = palmitoyl-[acyl-carrier protein] + O2 + NADPH
Not balanced or not checked.

The same reaction in each source database:
- BiGG DESAT16a (Palmitoyl ACP delta-9 desaturase): 2 H2O H2O + Cis-hexadec-9-enoyl-[acyl-carrier protein] (n-C16:1) + Nicotinamide adenine dinucleotide phosphate = H+ + Nicotinamide adenine dinucleotide phosphate - reduced + O2 O2 + Palmitoyl-ACP (n-C16:0ACP)
